# NDN (necdin, MAGE family member)

Organism: Homo sapiens
Source: CollecTRI2
Regulator class: candidate transcription cofactor
Content: signed links from curated resources and from text mining of abstracts (ExTRI2); counts in brackets are statements of an increase or a decrease

Activated targets (13):
- BMAL1 (basic helix-loop-helix ARNT like 1): ExTRI2; PMID 32667666
- CALB1 (calbindin 1): ExTRI2; PMID 16707790
- CCAR1 (cell division cycle and apoptosis regulator 1): ExTRI2; PMID 22905258
- DLK1 (delta like non-canonical Notch ligand 1): ExTRI2; PMID 15895078
- EID1 (EP300 interacting inhibitor of differentiation 1): ExTRI2; PMID 18557765
- GNRH1 (gonadotropin releasing hormone 1): ExTRI2 (6 up, 0 down); PMID 21543378, 18930956
- MYH14 (myosin heavy chain 14): ExTRI2; PMID 20665884
- MYOG (myogenin): ExTRI2; PMID 17954612
- PPARGC1A (PPARG coactivator 1 alpha): ExTRI2; PMID 26971449
- RUNX2 (RUNX family transcription factor 2): ExTRI2; PMID 28528976
- SYP (synaptophysin): ExTRI2; PMID 12198120
- WNT1 (Wnt family member 1): ExTRI2; PMID 16707790
- WNT10B (Wnt family member 10B): ExTRI2; PMID 20663865, 21504520

Repressed targets (18):
- BAX (BCL2 associated X, apoptosis regulator): ExTRI2; PMID 29152105
- CDKN2A (cyclin dependent kinase inhibitor 2A): ExTRI2 (1 up, 4 down); PMID 24392139
- PTK2 (protein tyrosine kinase 2): ExTRI2; PMID 26689988
- WNT10A (Wnt family member 10A): ExTRI2; PMID 15895078
- TP53 (tumor protein p53): ExTRI2; PMID 19339547, 21502952
- PIAS1 (protein inhibitor of activated STAT 1): ExTRI2 (0 up, 2 down); PMID 24911587
- RHOA (ras homolog family member A): ExTRI2; PMID 26689988
- MYC (MYC proto-oncogene, bHLH transcription factor): ExTRI2, SIGNOR, Pavlidis2021 (5 up, 1 down); PMID 24349431, 26384308, 34521872, 37318790
- LRP6 (LDL receptor related protein 6): ExTRI2 (1 up, 1 down); PMID 28521288
- PPARG (peroxisome proliferator activated receptor gamma): ExTRI2 (1 up, 9 down); PMID 20663865, 15895078, 22138333, 22298767, 21504520, 25800177, 22320925
- CDK1 (cyclin dependent kinase 1): ExTRI2 (1 up, 8 down); PMID 17108174, 24392139
- BCL2 (BCL2 apoptosis regulator): ExTRI2 (0 up, 2 down); PMID 26689988, 29152105
- SRC (SRC proto-oncogene, non-receptor tyrosine kinase): ExTRI2; PMID 26689988
- VEGFA (vascular endothelial growth factor A): ExTRI2; PMID 19116252
- DLX2 (distal-less homeobox 2): ExTRI2; PMID 20220004
- SOX2 (SRY-box transcription factor 2): ExTRI2; PMID 24392139
- CDKN1A (cyclin dependent kinase inhibitor 1A): ExTRI2; PMID 10347180
- HIF1A (hypoxia inducible factor 1 subunit alpha): ExTRI2 (0 up, 5 down); PMID 15978586

Targets with no sign in the literature, given a positive sign by the database's default rules (7):
- MAGED1 (MAGE family member D1): ExTRI2; PMID 28528976
- TNFRSF1B (TNF receptor superfamily member 1B): ExTRI2; PMID 19339547
- CASP3 (caspase 3): ExTRI2; PMID 19339547
- LEPR (leptin receptor): ExTRI2; PMID 28973533
- E2F1 (E2F transcription factor 1): ExTRI2; PMID 35688807
- DLX5 (distal-less homeobox 5): ExTRI2; PMID 28528976
- CASP9 (caspase 9): ExTRI2; PMID 19339547
